# 3-Methyloxindole
KEGG compound C02366
Also called: 1,3-Dihydro-3-methyl-2H-indol-2-one

Properties
  Formula: C9H9NO
  Exact mass: 147.0684
  Mol weight: 147.17

Reactions
  3-Methyloxindole + NADP+ <=> 3-Methyleneoxindole + NADPH + H+ (R03930, EC 1.3.1.17)

Cross-references
  CAS: 1504-06-9
  PubChem: 5410
  ChEBI: 17397
  J-GLOBAL: J70.978F
